SFN: innate immunity interactions
Curated in InnateDB. Organism: Homo sapiens.

- CDKN1B interacts with SFN (physical association). anti tag coimmunoprecipitation, kidney cell line, PMID 14504289
- Complex of 18 interactors (physical association). pull down, epithelial cell, embryonic kidney cell line, PMID 21827211
- EGFR interacts with SFN (physical association). pull down, epithelial cell, carcinoma cell line, PMID 16799092; ubiquitin reconstruction, PMID 24658140; anti tag coimmunoprecipitation, PMID 24658140; affinity chromatography technology, PMID 16799092
- PLK4 interacts with SFN (physical association). pull down, T cell, embryonic kidney cell line, PMID 16189514; affinity chromatography technology, PMID 16189514
- SFN interacts with MAP3K6 (physical association). affinity chromatography technology, fibroblast, kidney cell line, PMID 19935702
- SFN interacts with Tsc2 (physical association). pull down, fibroblast, embryonic fibroblast cell line, PMID 12438239
- SFN physically interacts with SFTPA2 (physical interaction; SFTPA2 rna). solid phase assay, PMID 26001776
- YWHAZ interacts with SFN (physical association). pull down, PMID 15161933; affinity chromatography technology, PMID 17361185; two hybrid, PMID 23840115